An updated overview of recent advances, challenges, and clinical considerations of IL-6 signaling blockade in severe coronavirus disease 2019 (COVID-19)
An updated overview of recent advances, challenges, and clinical considerations of IL-6 signaling blockade in severe coronavirus disease 2019 (COVID-19). Reza Elahi, et al. Int Immunopharmacol. 2022 Apr;105:108536-108536. PMC8747952, F1

The IL-6 pathway and the mechanisms of drugs inhibiting IL-6 pathway at different stages. Created by Esamaeilzdeh et al.

Candidate Homo sapiens genes, from OCR of the figure and alias matching: ADAM17, STAT3, SOCS3
Candidate Mus musculus genes, from OCR of the figure and alias matching: Adam17, Stat3, Socs3
